Pathway figure: Roles of microRNAs in the Cardiovascular System
Paper: The Roles of microRNAs in the Cardiovascular System. Francesco Nappi, et al. Int J Mol Sci. 2023 Sep;24(18):14277. PMC10531750, F4

Caption: Up. Delivery of miRNAs into the bloodstream is facilitated during STEMI as a response to impaired cardiomyocytes. These cells release circulating miRNAs via protein complexes, microvesicles, exosomes, apoptotic bodies, and/or mesenchymal stem cells, resulting in the upregulation or downregulation of miRNAs. Down. These miRNAs, particularly downregulated miRNAs, may serve as a diagnostic, prognostic, and therapeutic pathway for patients with STEMI. Abbreviations: ST, ST Segment; ECG, electrocardiogram; ACS, acute coronary syndrome; STEMI, ST-segment elevation myocardial infarction; RNA, ribonucleic acid; miRNAs, microRNAs; MSCs, mesenchymal stem cells. From Tanase DM et al. Life (Basel). [] and Scărlătescu AI et al. Int J Mol Sci. [].
